CEP126
Organism: Homo sapiens
Identifier: Q9P2H0
Protein name: Centrosomal protein of 126 kDa

Regulation collected from pathway and interaction resources:
1. FGFR3 (Fibroblast growth factor receptor 3) acts on CEP126 [HPRD, PhosphoPoint, SPIKE; PMID 16169070, 17145710]
2. MAPK9 (Mitogen-activated protein kinase 9) acts on CEP126 [HPRD, PhosphoPoint, SPIKE; PMID 16169070, 17145710]
3. PBK (Lymphokine-activated killer T-cell-originated protein kinase) acts on CEP126 [HPRD, PhosphoPoint, SPIKE; PMID 16169070, 17145710]
4. E2F4 (Transcription factor E2F4) regulates transcription of CEP126 [HTRIdb; PMID 17531812]
5. Binding partners, no direction known: AKTIP [HPRD, SPIKE; PMID 16169070, 17145710]; ARIH2 [HPRD, SPIKE; PMID 16169070, 17145710]; ATP6V1F [HPRD, SPIKE; PMID 16169070, 17145710]; ATRX [HPRD, SPIKE; PMID 16169070, 17145710]; BARD1 [Lit-BM-17, SPIKE; PMID 15383276, 17145710]; BMI1 [HPRD, SPIKE; PMID 16169070, 17145710]; BRD1 [HPRD, SPIKE; PMID 16169070, 17145710]; CDKN2B [HPRD, SPIKE; PMID 16169070, 17145710]; CRCT1 [HPRD, SPIKE; PMID 16169070]; CSTF2 [HPRD, SPIKE; PMID 16169070, 17145710]; DLEU1 [HPRD, SPIKE; PMID 16169070]; DNM1 [HPRD, SPIKE; PMID 16169070, 17145710]; DUSP12 [HPRD, SPIKE; PMID 16169070, 17145710]; EIF2S2 [HPRD, SPIKE; PMID 16169070, 17145710]; EIF6 [HPRD, SPIKE; PMID 16169070]; EPN1 [HPRD, SPIKE; PMID 16169070, 17145710]; FEZ1 [HPRD, Lit-BM-17, SPIKE; PMID 15383276, 17145710]; FXR1 [HPRD, SPIKE; PMID 16169070, 17145710]; GADD45G [Lit-BM-17, SPIKE; PMID 15383276, 17145710]; GET4 [HPRD, SPIKE; PMID 16169070, 17145710]; GIT1 [HPRD, Lit-BM-17, SPIKE; PMID 15383276, 17145710]; GOLGB1 [HPRD, SPIKE; PMID 16169070, 17145710]; GPRASP2 [HPRD, SPIKE; PMID 15383276, 17145710]; GSTO1 [HPRD, SPIKE; PMID 16169070, 17145710]; HMOX2 [HPRD, Lit-BM-17, SPIKE; PMID 16169070, 21900206, 17145710]; HTT [HPRD, Lit-BM-17, SPIKE; PMID 15383276, 17145710]; KAT5 [HPRD, Lit-BM-17, SPIKE; PMID 15383276, 17145710]; KAT7 [HPRD, Lit-BM-17, SPIKE; PMID 15383276, 17145710]; KIF15 [HPRD, SPIKE; PMID 16169070, 17145710]; KLHL20 [HPRD, SPIKE; PMID 16169070, 17145710]
6. Binding partners, no direction known: LAMTOR5 [HPRD, SPIKE; PMID 16169070, 17145710]; LPL [HPRD, SPIKE; PMID 16169070, 17145710]; LRRC1 [HPRD, SPIKE; PMID 16169070, 17145710]; LUC7L2 [HPRD, Lit-BM-17, SPIKE; PMID 15383276, 16169070, 17145710]; MAD2L1BP [HPRD, SPIKE; PMID 16169070, 17145710]; MRPS6 [HPRD, SPIKE; PMID 16169070, 17145710]; NAP1L5 [HPRD, SPIKE; PMID 16169070, 17145710]; NAT9 [HPRD, SPIKE; PMID 16169070, 17145710]; NPM3 [HPRD, SPIKE; PMID 16169070, 17145710]; NSF [HPRD, SPIKE; PMID 16169070, 17145710]; NUDT21 [HPRD, Lit-BM-17, SPIKE; PMID 16169070, 21900206]; ODF2L [HPRD, SPIKE; PMID 16169070, 17145710]; OFD1 [HPRD, SPIKE; PMID 16169070, 17145710]; PDCD5 [HPRD, SPIKE; PMID 16169070, 17145710]; PFDN1 [HPRD, SPIKE; PMID 16169070, 17145710]; PMF1 [HPRD, SPIKE; PMID 16169070, 17145710]; POLD1 [HPRD, SPIKE; PMID 16169070, 17145710]; PTPRS [HPRD, SPIKE; PMID 16169070, 17145710]; RAB27A [HPRD, SPIKE; PMID 16169070, 17145710]; RAN [HPRD, SPIKE; PMID 16169070, 17145710]; RBM23 [HPRD, SPIKE; PMID 16169070, 17145710]; RETREG2 [HPRD, SPIKE; PMID 16169070, 17145710]; ROGDI [HPRD, SPIKE; PMID 16169070, 17145710]; RPA2 [HPRD, SPIKE; PMID 16169070, 17145710]; RUVBL1 [HPRD, SPIKE; PMID 16169070, 17145710]; SAT1 [HPRD, SPIKE; PMID 16169070, 17145710]; SNRPG [HPRD, SPIKE; PMID 16169070, 17145710]; SPDL1 [HPRD, SPIKE; PMID 16169070, 17145710]; STAU2 [HPRD, SPIKE; PMID 16169070, 17145710]; TFG [HPRD, SPIKE; PMID 16169070, 17145710]
7. Binding partners, no direction known: TOMM20 [HPRD, SPIKE; PMID 16169070, 17145710]; TXNDC9 [HPRD, SPIKE; PMID 16169070]; VIM [HPRD, SPIKE; PMID 15383276, 17145710]; YAE1 [HPRD, Lit-BM-17; PMID 16169070, 21900206]; YWHAZ [HPRD, SPIKE; PMID 16169070, 17145710]; ZNF24 [HPRD, SPIKE; PMID 16169070, 17145710]

Intercellular roles and location: intracellular